An enzyme

Reaction:
  tRNA uridine38/39 = tRNA pseudouridine38/39

Substrates:
  tRNA uridine38/39

Products:
  tRNA pseudouridine38/39

The enzyme described above: tRNA pseudouridine38/39 synthase
EC 5.4.99.45
Class: Isomerases > Intramolecular transferases > Transferring other groups
Systematic name: tRNA-uridine38/39 uracil mutase
Also called: Deg1; Pus3p; pseudouridine synthase 3

Comment:
  The enzyme from Saccharomyces cerevisiae is active only towards uridine38 and uridine39, and shows no activity with uridine40 (cf. EC 5.4.99.12, tRNA pseudouridine38-40 synthase) [1]. In vitro the enzyme from mouse is active on uridine39 and very slightly on uridine38 (human tRNALeu) [2].

Orthologs:
  tRNA pseudouridine38/39 synthase (PUS3, DEG1, K01855): human PUS3; budding yeast DEG1; Arabidopsis AT1G34150

History:
  EC 5.4.99.45 created 2011

References:
  Lecointe F et al. Characterization of yeast protein Deg1 as pseudouridine synthase (Pus3) catalyzing the formation of psi 38 and psi 39 in tRNA anticodon loop. J Biol Chem 273:1316-23 (1998) PMID:9430663
  Chen J and Patton JR. Pseudouridine synthase 3 from mouse modifies the anticodon loop of tRNA. Biochemistry 39:12723-30 (2000) PMID:11027153
